Reconstructed pathways of l-amino acids biosynthesis in C
Genome-Scale Model for Clostridium acetobutylicum: Part I. Metabolic Network Resolution and Analysis. Ryan S. Senger, et al. Biotechnol Bioeng. ;101(5):1036-1052. PMC2760220, F4

Reconstructed pathways of l-amino acids biosynthesis in C. acetobutylicum in view of the incomplete TCA cycle. The diagram assumes l-glutamate biosynthesis from pyruvate, rather than through ammonia assimilation, which requires an intracellular l-glutamate pool. The following pathways and sub-categories are highlighted within the broadly defined pathway of amino acids biosynthesis. The links to carbohydrate metabolism, pyruvate and glucose-6-phosphate (which are linked through glycolysis) are shown in red and green, respectively. The incomplete TCA cycle (light yellow) contains separators (broad dashed lines) to show locations of missing conventional TCA cycle enzymes. l-amino acids synthesized directly from pyruvate, oxaloacetate or malate precursors are shown in dark blue. Other TCA cycle l-amino acid precursors (2-oxoglutarate, succinyl-CoA and succinate) are connected to oxaloacetate, malate and fumarate through the urea cycle (shown in light blue). Shown in purple are l-amino acids, which are (i) synthesized from 2-oxoglutarate or l-glutamate, (ii) require the 2-oxoglutarate/l-glutamate interconversion during a processing step or (iii) require a succinyl-transferase during synthesis. Pathways leading to the biosynthesis of aromatic l-amino acids and l-histidine are shown in orange. ORFs of C. acetobutylicum encoding required enzymes of a particular pathway are given. Gene names separated by commas designate sequential processing steps. A slash (/) separator identifies genes encoding enzymes capable of parallel operation. Pathways involving a large number of genes are labeled in the figure as Lists. The corresponding genes for these pathways are given below. List 1: CAC3169/CAC3176/CAC3652, CAC0091, CAC3170/CAC3604, CAC1479, CAC2399. List 2: CAC3169/CAC3176/CAC3652, CAC0091, CAC3170/CAC2604, CAC0273, CAC3172/CAC3173, CAC3171, CAC1479. List 3: CAC3169/CAC3176/ CAC3652, CAC0091, CAC3170/CAC3604, CAC1479, CAC3038. List 4: CAC0998, CAC2378/CAC3600, CAC2379, CAC2381, CAC2380, CAC2723, CAC2624, CAC0608. List 5: CAC1825, CAC0390, CAC0391, CAC3348/CAC0578. List 6: CAC0737/CAC1001/CAC1819/CAC2832/CAC0764/CAC1673/CAC1674. List 7: (from DAHP) CAC0894, CAC0713/CAC0899, CAC0897, CAC0898, CAC0895, CAC0896. List 8: CAC2680, CAC0944, CAC1348, CAC1730, CAC0726, CAC0819/CAC3221. List 9: CAC0936, CAC0943, CAC0942, CAC0940, CAC0939, CAC0938, CAC1369, CAC2727, CAC0937. List 10: CAC3162/CAC3163, CAC3161, CAC3159, CAC3160, CAC3157/CAC3158. List 11: CAC1234, CAC0893, CAC1369/CAC3031/CAC1001/CAC1819/CAC2832. List 12: CAC1234, CAC0217, CAC1369/CAC3031/CAC1001/CAC1819/CAC2832. List 13 (also shown in ): CAC2391/CAC3020, CAC2388, CAC2389, CAC2390.
